Organisms with evidence: not recorded in this copy
Source: MetaCyc
The source copy stores no step order; order and directions below are inferred from shared metabolites.

Reaction steps:
1. 3-methylquinoline + H2O + an oxidized unknown electron carrier => 3-methyl-2-oxo-1,2-dihydroquinoline + a reduced unknown electron carrier (EC 1.3.99.17)
   enzyme: quinoline 2-oxidoreductase, gene not recorded (protein quinoline 2-oxidoreductase α subunit + quinoline 2-oxidoreductase β subunit + quinoline 2-oxidoreductase γ subunit); cofactors: Mo2+, Fe2+, sulfide(2-), FAD
2. H+ + 3-methyl-2-oxo-1,2-dihydroquinoline + oxygen + NADH => 5,6-dihydrodiol-3-methyl-2-oxo-1,2-dihydroquinoline + NAD+ (EC 1.14.12.16)
   enzyme: 2-oxo-1,2-dihydroquinoline 5,6 dioxygenase, gene not recorded; activated by Fe2+; inhibited by Cu2+
3. 5,6-dihydrodiol-3-methyl-2-oxo-1,2-dihydroquinoline + NAD+ => H+ + 5,6-dihydroxy-3-methyl-2-oxo-1,2-dihydroquinoline + NADH (EC 1.3.1.65)
   no enzyme is linked to this step in the database
4. 5,6-dihydroxy-3-methyl-2-oxo-1,2-dihydroquinoline + oxygen => H+ + 3-methyl-5-hydroxy-6-(3-carboxy-3-oxopropenyl)-1H-2-pyridon (EC 1.13.11.-)
   no enzyme is linked to this step in the database
5. 3-methyl-5-hydroxy-6-(3-carboxy-3-oxopropenyl)-1H-2-pyridon + H2O => 2,5,6-trihydroxy-3-methylpyridine + 2-oxobut-3-enanoate (EC 4.2.1.-)
   no enzyme is linked to this step in the database

The pathway described above is: 3-methylquinoline degradation

Identifier: PWY-721
Pathway class: Aromatic Compound Degradation
Expected taxonomic range: Pseudomonadota
